Possible Homo sapiens genes, matched automatically to the figure's text: FADD, BAD, BAX, BID, APAF1

Caption: Apoptosis pathway. Schematic picture of extrinsic and intrinsic pathways of apoptosis and their main regulators. Pro-apoptotic regulators are indicated in green; anti-apoptotic regulators are indicated in red.
Paper: Sphingolipids: Key Regulators of Apoptosis and Pivotal Players in Cancer Drug Resistance. Paola Giussani, et al. Int J Mol Sci. 2014 Mar;15(3):4356-4392. PMC3975402, F2
Pathway figure: Apoptosis pathway
